Reaction: dolichyl phosphate (MNXM1107957) + G00007 (MNXM512172) = dolichyl beta-D-mannosyl phosphate (MNXM733595) + G10597 (MNXM9273)
Not balanced or not checked.
Compounds:
- dolichyl phosphate (MNXM1107957; chebi:16214), C25H45O4P, charge 0, SMILES CC(C)=CCC/C(C)=C/CC/C(C)=C/CC/C(C)=C\CCC(C)CCOP(=O)(O)O
- G00007 (MNXM512172; seedM:cpd29765)
- dolichyl beta-D-mannosyl phosphate (MNXM733595; chebi:17624), C31H55O9P, charge 0, SMILES CC(C)=CCC/C(C)=C/CC/C(C)=C/CC/C(C)=C\CCC(C)CCOP(=O)(O)O[C@@H]1O[C@H](CO)[C@@H](O)[C@H](O)[C@@H]1O
- G10597 (MNXM9273; keggG:G10597)

The same reaction in each source database:
- ModelSEED: Dolichyl phosphate D-mannose + G10597 = Dolichyl phosphate + G00007

Names: curculin-like (mannose-binding) lectin family protein; R_R06261_c
EC numbers: 2.4.1.-
Source identifiers: ModelSEED rxn31305
MetaNetX MNXR179741
